MNXR147719: CTP:N-acylneuraminate cytidylyltransferase

Reaction: CTP + an N-acylneuraminate = diphosphate + CMP-N-acylneuraminate
Not balanced or not checked.
Compounds:
- CTP (MNXM1103718; chebi:37563), C9H12N3O14P3, charge -4, SMILES NC1=NC(=O)N([C@@H]2O[C@H](COP(=O)([O-])OP(=O)([O-])OP(=O)([O-])[O-])[C@@H](O)[C@H]2O)C=C1
- an N-acylneuraminate (MNXM731944; chebi:60073), C10H15NO9*, charge -1, SMILES [*]C(=O)N[C@H]1[C@H]([C@H](O)[C@H](O)CO)OC(O)(C(=O)[O-])C[C@@H]1O
- diphosphate (MNXM11; chebi:33019), HO7P2, charge -3, SMILES [H]OP(=O)([O-])OP(=O)([O-])[O-]
- CMP-N-acylneuraminate (MNXM733194; keggC:C01064), C19H28N4O16P*, charge 0, SMILES [*]C(=O)N[C@H]1[C@H]([C@H](O)[C@H](O)CO)O[C@](OP(=O)(O)OC[C@H]2O[C@@H](N3C=CC(N)=NC3=O)[C@H](O)[C@@H]2O)(C(=O)O)C[C@@H]1O
EC numbers: 2.7.7.43 (N-acylneuraminate cytidylyltransferase)

The same reaction in each source database:
- KEGG R02599 (CTP:N-acylneuraminate cytidylyltransferase): CTP + N-Acylneuraminate <=> Diphosphate + CMP-N-acylneuraminate
